EC 2.8.2.30: [heparan sulfate]-glucosamine 3-sulfotransferase 3

Reaction catalysed:
- alpha-D-glucosaminyl-[heparan sulfate](n) + 3'-phosphoadenylyl sulfate = 3-sulfo-alpha-D-glucosaminyl-[heparan sulfate](n) + adenosine 3',5'-bisphosphate + H(+)
Other names: 3-OST-3; glucosaminyl 3-O-sulfotransferase 3; heparan sulfate D-glucosaminyl 3-O-sulfotransferase 3
Comments:
- Two major substrates contain the tetrasaccharides: -> undetermined 2-sulfo-uronic acid->GlcN2S->IdoA2S->GlcN*-> and -> undetermined 2-sulfo-uronic acid->GlcN2S->IdoA2S->GlcN6S*-> with modification of the N-unsubstituted glucosamine residue (shown with an asterisk).
- Modification of selected sequences containing N-sulfo-glucosamine residues cannot yet be excluded.
- The 3-O-sulfated heparan sulfate can be utilized by Herpes simplex virus type 1 as an entry receptor to infect the target cells.
- There are two isozymes, known as 3-OST-3A and 3-OST-3B, which have identical catalytic domains but are encoded by different mammalian genes.
- The specificity of this enzyme differs from that of the other [heparan sulfate]-glucosamine 3-sulfotransferases.
- It is inefficient at modifying precursors of the antithrombin binding site (in contrast to EC 2.8.2.23) and it does not modify glucosamine preceded by GlcA2S (unlike EC 2.8.2.29).
Class: Transferases (EC 2.-.-.-) > Transferring sulfur-containing groups (EC 2.8.-.-) > Sulfotransferases (EC 2.8.2.-)
Rhea reactions: alpha-D-glucosaminyl-[heparan sulfate](n) + 3'-phosphoadenylyl sulfate = 3-sulfo-alpha-D-glucosaminyl-[heparan sulfate](n) + adenosine 3',5'-bisphosphate + H(+) (RHEA:15461)

Swiss-Prot proteins (3 in 2 organisms):
- Homo sapiens (Human): HS3ST3A1 (Q9Y663), HS3ST3B1 (Q9Y662)
- Mus musculus (Mouse): Hs3st3b1 (Q9QZS6)
